# glucose-6-phosphate isomerase
EC 5.3.1.9
Class: Isomerases > Intramolecular oxidoreductases > Interconverting aldoses and ketoses, and related compounds
Systematic name: alpha-D-glucose-6-phosphate aldose-ketose-isomerase (configuration-inverting)
Also called: phosphohexose isomerase; phosphohexomutase; oxoisomerase; hexosephosphate isomerase; phosphosaccharomutase; phosphoglucoisomerase; phosphohexoisomerase; phosphoglucose isomerase; glucose phosphate isomerase; hexose phosphate isomerase; D-glucose-6-phosphate ketol-isomerase

[Reaction]
- alpha-D-glucose 6-phosphate = beta-D-fructofuranose 6-phosphate

[Reactions in KEGG]
- alpha-D-Glucose 6-phosphate <=> beta-D-Glucose 6-phosphate (R02739)
- D-Glucose 6-phosphate <=> D-Fructose 6-phosphate (R00771)
- beta-D-Glucose 6-phosphate <=> beta-D-Fructose 6-phosphate (R03321)
- alpha-D-Glucose 6-phosphate <=> D-Fructose 6-phosphate (R13199)
- alpha-D-Glucose 6-phosphate <=> beta-D-Fructose 6-phosphate (R02740)

[Substrates]
- alpha-D-glucose 6-phosphate

[Products]
- beta-D-fructofuranose 6-phosphate

[Pathways]
- Glycolysis / Gluconeogenesis (map00010)
- Pentose phosphate pathway (map00030)
- Starch and sucrose metabolism (map00500)
- Amino sugar and nucleotide sugar metabolism (map00520)
- Metabolic pathways (map01100)
- Biosynthesis of secondary metabolites (map01110)
- Microbial metabolism in diverse environments (map01120)

[Comment]
- The enzyme from yeast catalyses the reversible conversion specifically between the alpha-D-glucose 6-phosphate and beta-D-fructofuranose 6-phosphate. The enzyme also catalyses the anomerization of both D-hexose 6-phosphates [7].

[Orthologs]
- glucose/mannose-6-phosphate isomerase (pgi-pmi, K15916)
- transaldolase / glucose-6-phosphate isomerase (tal-pgi, K13810)
- glucose-6-phosphate isomerase, archaeal (pgi1, K06859)
- glucose-6-phosphate isomerase (GPI, pgi, K01810): human GPI; budding yeast PGI1; Arabidopsis PGI1, AT5G42740; E. coli pgi

[History]
- EC 5.3.1.9 created 1961, modified 1976 (EC 5.3.1.18 created part 1972, incorporated 1978), modified 2021

[References]
- RAMASARMA T and GIRI KV. Phosphoglucose isomerase of green gram (Phaseolus radiatus). Arch Biochem Biophys 62:91-6 (1956) PMID:13314642
- TSUBOI KK et al. Enzymes of the human erythrocyte. IV. Phosphoglucose isomerase, purification and properties. J Biol Chem 231:19-29 (1958) PMID:13538944
- Noltmann E and Bruns FH. Reindarstellung und Eigenschaften von Phosphoglucose-isomerase aus Hefe. Biochem Z 331:436-445 (1959)
- BAICH A et al. The enzymes of mammary gland. I. Isolation of phosphoglucose isomerase. J Biol Chem 235:3130-3 (1960) PMID:13685918
- NOLTMANN EA. ISOLATION OF CRYSTALLINE PHOSPHOGLUCOSE ISOMERASE FROM RABBIT MUSCLE. J Biol Chem 239:1545-50 (1964) PMID:14189891
- NAKAGAWA Y and NOLTMANN EA. ISOLATION OF CRYSTALLINE PHOSPHOGLUCOSE ISOMERASE FROM BREWERS' YEAST. J Biol Chem 240:1877-81 (1965) PMID:14299604
- Willem R et al. Dual anomeric specificity and dual anomerase activity of phosphoglucoisomerase quantified by two-dimensional phase-sensitive 13C EXSY NMR. J Biol Chem 267:210-7 (1992) PMID:1730590
